A compound

## Properties
  Formula: C9H9NO4
  Exact mass: 195.0532
  Mol weight: 195.17

Name of this compound: Salicyluric acid
KEGG compound C07588
Also called: Salicylurate; N-(2-Hydroxybenzoyl)-glycine

## Cross-references
  CAS: 487-54-7
  PubChem: 9790
  ChEBI: 9008
  NIKKAJI: J54.010B
